LINC02731 (Homo sapiens): relations recorded in Comparative Toxicogenomics Database

LINC02731 is affected by acrylamide [PMID 32763439]; benzo[a]pyrene [PMID 27901495]; bisphenol A [PMID 31601247]; fulvestrant [PMID 31601247].